ephb4a (ZFIN:ZDB-GENE-990415-62)
GO-CAM causal activity model. Organism: Danio rerio.

Annotated activities:
- ephb4a acts causally upstream of or within convergent extension [PMID 17412835]
- ephb4a acts causally upstream of or within ephrin receptor signaling pathway [PMID 24837431]
- ephb4a acts causally upstream of or within angioblast cell migration involved in selective angioblast sprouting [PMID 19815777]
- ephb4a acts causally upstream of or within venous blood vessel morphogenesis [PMID 29444212]
- ephb4a acts causally upstream of or within blood vessel development [PMID 24837431]